Pathway figure: BMP signaling and its regulation
Paper: TGF-β/BMP signaling and other molecular events: regulation of osteoblastogenesis and bone formation. Md Shaifur Rahman, et al. Bone Res. 2015;3:15005. PMC4472151, Figure 4
Text mining of the figure suggests these Homo sapiens genes: ATF2, DLX5, MSX2, ID1, SMURF2, APC, CDH1, TF, SKI, TFAP2A, ETS1, TRAF6

Caption: Schematic representation of BMP signaling and its regulation. (a) The basic helix-loop-helix (bHLH) proteins and its binding sequence (E-box) regulate the tissue-specific expression of the BMP gene. Osteogenic lineage-specific novel transcriptional factors can recognize the E-box. (b) Noncanonical Smad-independent signaling pathway. p38 activated MAPK pathway could converge at the Runx2 gene to control MPCs differentiation and TAK1 (TGF-β-activated kinase 1) signaling may also regulate bone formation. TGF-β-induced receptor heterotetramer recruit the ubiquitin ligase tumor necrosis factor α receptor associated factor 6 (TRAF6) to cytoplasmic domain. TRAF6 ubiquitylates and activates the catalytic activity of TAK1 and MAP3K7, leading to activation of the p38 and c-Jun N-terminal kinase (JNK) cascades, which regulate apoptosis and cell migration. The TGF-β type I receptor phosphorylates both serine and tyrosine residues in the SHCA (SHC1) adaptor, which then recruits the adaptor protein GRB2 and the Ras guanine exchange factor (GEF) son of seven less (SOS) in mammalian cells. This leads to activation of the Ras-Raf-MEK-Erk, MAPK JNK-c-Jun N terminal kinase, ATF-2 (activating transcription factor-2); p38 (p38 MAPK), SHCA (SH2 domain-containing sequence A), and Erk (extracellular signal regulated kinase). (c) Smad dependent pathway or the canonical BMP molecular signaling pathway. Type II BMP receptor and type I BMP receptor is housed in a specific membrane domain of CAV1β and clathrin-coated pits at cell surface. RGM acts as co-receptor of BMP signaling. Meanwhile BMP ligand dimer binds to BMPRII, BMPRI is cross-phosphorylated at GS site, and recruits R-Smad to the intracellular domain of the BMPR-I and initiates signal transduction via phosphorylation. Activated R-Smad then forms a heteromeric complex with C-Smad. This complex is translocated into the nucleus and interacts with several transcription factors such as Runx2/Cbfα1 (core binding factor alpha 1), Osx (Osterix), Dlx5, and Msx2 (msh homeobox homolog 2). These molecules mediate the transcription of related genes to induce osteogenesis. However, Smad complex binds the Id1 promoter that contains two critical motifs, i.e., SBEs and Bre7 motif. Noggin, twisted gastrulation (Tsg), and other antagonists bind to BMP ligands and block signaling. I-Smads reside in the nucleus, migrate to the cytoplasm and can negatively regulate BMP signaling by inhibiting signal transduction at several points. (d) Smad complex regulation inside the nucleus. The activated Smad complex interacts with a choice of Smad partners (transcription factors for instance BRG1 (Brahma-related gene 1), ETS1 (v-ets erythroblastosis virus E26 oncogene homolog 1), HHM (human homolog of Maid), IKKα (IκB kinase α), Smurf2, TFAP2A (transcription factor activating enhancer-binding protein 2α) and undergoes post-translational modifications. When the SNON/SKI are proteasomally degraded after being ubiquitylated by the ubiquitin ligases arkadia, Smurf2 or APC (anaphase-promoting complex)/CDH1 (ubiquitin ligase subunit) and thereby Smad target genes are inhibited. Nuclear R-Smads (e.g., Smad3) target the co-repressor SnoN for degradation via Smurfs or the APC that act as E3 ligases.
